Intermediate conductance calcium-activated potassium channel protein 4 (gene KCNN4, UniProt O15554, HMDBP07760, locus 19q13.2); also called IK1, IKCa1, KCa3.1, KCa4, Putative Gardos channel, SK4, SKCa 4, SKCa4

Organism: Homo sapiens
Location: Membrane; Multi-pass membrane protein
General function: Involved in calmodulin binding
Specific function: Forms a voltage-independent potassium channel that is activated by intracellular calcium. Activation is followed by membrane hyperpolarization which promotes calcium influx. The channel is blocked by clotrimazole and charybdotoxin but is insensitive to apamin
Domains: Ion_trans_2 (PF07885), CaMBD (PF02888), SK_channel (PF03530)

Associated metabolites
Calcium; Quinine (PMID 11752352); Miconazole (PMID 8760033, 1376313); Trifluoroacetic acid (PMID 17139284, 17016423, 10794813)

Gene Ontology
Component: cell part; membrane part; intrinsic to membrane; integral to membrane
Function: calcium-activated potassium channel activity; binding; calcium activated cation channel activity; cation channel activity; ion channel activity; ion transmembrane transporter activity; substrate-specific transmembrane transporter activity; transmembrane transporter activity; calmodulin binding; transporter activity; protein binding
Process: ion transport; cation transport; transport; establishment of localization; monovalent inorganic cation transport; potassium ion transport

References
PMID 15489334, PMID 9380751, PMID 9326665, PMID 9407042, PMID 9693050, PMID 10961988, PMID 10026195, PMID 11425865, PMID 15831468